PSMD3: pathway-derived functional interactions
Reactome functional interaction network. Organism: Homo sapiens.

PSMD3 acts on [catalysis] AMER1, ANAPC1, ANAPC10, ANAPC11, ANAPC15, ANAPC16, ANAPC2, ANAPC4, ANAPC5, ANAPC7, APC, APOBEC3G, AURKA, AURKB, AXIN1, AXIN2, BIRC2, BIRC3, BTRC, BUB1B, BUB3, CCDC22, CCND1, CCNE1, CCNE2, CD4, CD40, CD40LG, CDC16, CDC20, CDC23, CDC25A, CDC26, CDC27, CDC6, CDK1, CDK2, CDKN1A, CDKN1B, CFTR, CKS1B, COMMD1, COP1, CRY1, CRY2, CSNK1A1, CTNNB1, CUL1, CUL2, CUL3, CUL5, DVL1, DVL2, DVL3, EGLN1, EGLN3, ELOB, ELOC, EPAS1, FBXL7, FBXO5, FZR1, GLI1, GLI2, GLI3, GMNN, GSK3B, GTSE1, HECW1, HIF1A, HIF3A, HIVEP3, HNRNPD, ITCH, KLHL12, LIMD1, LTA, LTB, LTBR, MAD2L1, MAP3K14, MAPK6, NF1, NFE2L2, NFKB1, NFKB2, NFKBIA, NFKBIB, NFKBIE, NOTCH4, NUMB, OAZ1, OAZ2, OAZ3, ODC1, ORC1, PAK2, PER1, PER2, PLK1, PRICKLE1, PTEN, PTTG1, RB1, RBX1, REL, RELA, RELB, RNF146, ROBO3, RPS27A, RUNX2, RUNX3, SHH, SKP1, SKP2, SMURF2, SPOP, SPRED1, SUFU, TNF, TNFRSF11A, TNFRSF12A, TNFRSF13C, TNFRSF1B, TNFSF11, TNFSF12, TNFSF13B, TNFSF14, TNKS, TNKS2, TP53, TP73, TRAF2, TRAF3, UBA52, UBB, UBC, UBE2C, UBE2D1, UBE2E1, UBE2S, UBXN7, VHL, WWP1, ZSWIM8.
PSMD3 is functionally linked, without direction, to [same complex, shared input] ADRM1, NEDD8, NUB1, PAAF1, PSMA1, PSMA2, PSMA3, PSMA4, PSMA5, PSMA6, PSMA7, PSMA8, PSMB1, PSMB2, PSMB3, PSMB4, PSMB5, PSMB6, PSMB7, PSMC1, PSMC2, PSMC3, PSMC4, PSMC5, PSMC6, PSMD1, PSMD10, PSMD11, PSMD12, PSMD13, PSMD14, PSMD2, PSMD4, PSMD5, PSMD6, PSMD7, PSMD8, PSME4, RIPPLY2, SEM1, TBX6, UBD, UCHL5, USP14.